Blood loss and development of anemia, Impaired oxygen delivery and nutrient delivery to tissue, impaired carbon dioxide and waste product removal leads to Reduced fitness or even mortality, Acidosis, hypovolemic shock and organ dysfunction
Key event relationship 1170, AOP-Wiki
Upstream event: Blood loss and development of anemia, Impaired oxygen delivery and nutrient delivery to tissue, impaired carbon dioxide and waste product removal
Downstream event: Reduced fitness or even mortality, Acidosis, hypovolemic shock and organ dysfunction

Part of:
- Anticoagulant rodenticide inhibition of vitamin K epoxide reductase resulting coagulopathy and hemorrhage (AOP 187)